Pathway: XMP biosynthesis via salvage pathway
Organism: Shigella sonnei (strain Ss046)

Class: Purine metabolism

Sub-pathway: XMP from xanthine
Step 1 of 1: Xanthine-guanine phosphoribosyltransferase, gene gpt (SSON_0280), UniProt Q3Z599, EC 2.4.2.-, 2.4.2.22
  guanine + 5-phospho-alpha-D-ribose 1-diphosphate => GMP + diphosphate [RHEA:25424]
  xanthine + 5-phospho-alpha-D-ribose 1-diphosphate => XMP + diphosphate [RHEA:10800]
  hypoxanthine + 5-phospho-alpha-D-ribose 1-diphosphate => IMP + diphosphate [RHEA:17973]
  Cofactors: Mg(2+)
  Location: Cell inner membrane; Peripheral membrane protein
  Function: Purine salvage pathway enzyme that catalyzes the transfer of the ribosyl-5-phosphate group from 5-phospho-alpha-D-ribose 1-diphosphate (PRPP) to the N9 position of the 6-oxopurines guanine and xanthine to form the corresponding ribonucleotides GMP (guanosine 5'-monophosphate) and XMP (xanthosine 5'-monophosphate), with the release of PPi. To a lesser extent, also acts on hypoxanthine.
  Evidence for the pathway: by sequence model
